7-aminoactinomycin D
Rattus norvegicus, Comparative Toxicogenomics Database, MeSH C025942

Effects on cell and tissue processes:
- [Arsenic Trioxide results in increased cell death] which results in increased uptake of 7-aminoactinomycin D, in Myocytes, Cardiac, Cell Line (PMID 35195477)
- ferrostatin-1 inhibits the reaction [[Arsenic Trioxide results in increased cell death] which results in increased uptake of 7-aminoactinomycin D], in Myocytes, Cardiac, Cell Line (PMID 35195477)
